MNXR201237: reaction in the MetaNetX namespace

Reaction: a (Z)-N-(sulfonatooxy)alkanimidothioate (MNXM1561018) = an isothiocyanate (MNXM58367) + sulfate (MNXM58)
Not balanced or not checked.
Compounds:
- a (Z)-N-(sulfonatooxy)alkanimidothioate (MNXM1561018; chebi:183089), CNO4S2*, charge -2, SMILES [*]/C([S-])=N/OS(=O)(=O)[O-]
- an isothiocyanate (MNXM58367; chebi:52221), CNS*, charge 0, SMILES [*]N=C=S
- sulfate (MNXM58; chebi:16189), O4S, charge -2, SMILES O=S(=O)([O-])[O-]

The same reaction in each source database:
- Rhea 69264: a (Z)-N-(sulfonatooxy)alkanimidothioate = an isothiocyanate + sulfate
